Phlorizin chalcone (cpd15112) in ModelSEED biochemistry

formula C21H22O10, charge 0, mass 434.0; SMILES O=C(/C=C/c1ccc(O)cc1)c1c(O)cc(O)cc1O[C@H]1O[C@H](CO)[C@@H](O)[C@H](O)[C@H]1O; InChIKey WQCWELFQKXIPCN-BKWXENDISA-N

Synonyms: Chalcone 2'-O-glucoside; chalcone 2'-O-glucoside

KEGG C16406; MetaCyc CPD-8062

Formed in:
- UDP-glucose + Isosalipurpol => UDP + H+ + Phlorizin chalcone (rxn07803, EC 2.4.1.-)
- Isosalipurpol + UDP-GLUCOSE => UDP + H+ + Phlorizin chalcone (rxn24749, EC 2.4.1.-)
- UDP-glucose + 2 H+ + Apigenin <=> UDP + Phlorizin chalcone (rxn42320)